triticonazole
Chrysemys picta, Comparative Toxicogenomics Database, MeSH C412303

Interactions in context:
- triticonazole inhibits the reaction [[6-fluorotestosterone co-treated with Norgestrel] binds to and results in increased activity of AR protein] (PMID 33049310)
- triticonazole binds to and results in increased activity of ESR1 protein (PMID 33049310)
